Defa24 (MGI:MGI:3630383)
GO-CAM causal activity model. Organism: Mus musculus.

Annotated activities:
- Defa24 acts causally upstream of or within antibacterial humoral response [direct assay: PMID 21041494]
Other statements:
- Defa24 (located in extracellular region) [direct assay: PMID 21041494]